# sterol O-acyltransferase
EC 2.3.1.26
Class: Transferases > Acyltransferases > Transferring groups other than aminoacyl groups
Systematic name: long-chain acyl-CoA:sterol O-acyltransferase
Also called: cholesterol acyltransferase; sterol-ester synthase; acyl coenzyme A-cholesterol-O-acyltransferase; acyl-CoA:cholesterol acyltransferase; ACAT; acylcoenzyme A:cholesterol O-acyltransferase; cholesterol ester synthase; cholesterol ester synthetase; cholesteryl ester synthetase; SOAT1 (gene name); SOAT2 (gene name); ARE1 (gene name); ARE2 (gene name); acyl-CoA:cholesterol O-acyltransferase

Reaction
- a long-chain acyl-CoA + a sterol = CoA + a long-chain 3-hydroxysterol ester

Reactions in KEGG
- Acyl-CoA + Cholesterol <=> CoA + Cholesterol ester (R01461)
- Long-chain acyl-CoA + Sterol <=> CoA + Long-chain 3-hydroxysterol ester (R12496)

Substrates
- long-chain acyl-CoA; sterol

Products
- CoA; long-chain 3-hydroxysterol ester

Pathways
- Steroid biosynthesis (map00100)

Comment
- The enzyme catalyses the formation of sterol esters from a sterol and long-chain fatty acyl-coenzyme A. The enzyme from yeast, but not from mammals, prefers monounsaturated acyl-CoA. In mammals the enzyme acts mainly on cholesterol and forms cholesterol esters that are stored in cytosolic droplets, which may serve to protect cells from the toxicity of free cholesterol. In macrophages, the accumulation of cytosolic droplets of cholesterol esters results in the formation of `foam cells', a hallmark of early atherosclerotic lesions. In hepatocytes and enterocytes, cholesterol esters can be incorporated into apolipoprotein B-containing lipoproteins for secretion from the cell.

Orthologs
- sterol O-acyltransferase (SOAT, K00637): human SOAT1, SOAT2; budding yeast ARE1, ARE2

History
- EC 2.3.1.26 created 1972, modified 2019

References
- Spector AA et al. Role of acylcoenzyme A: cholesterol o-acyltransferase in cholesterol metabolism. Prog Lipid Res 18:31-53 (1979) PMID:42927
- Taketani S et al. Characterization of sterol-ester synthetase in Saccharomyces cerevisiae. Biochim Biophys Acta 575:148-55 (1979) PMID:389289
- Lee O et al. Immunodepletion experiments suggest that acyl-coenzyme A:cholesterol acyltransferase-1 (ACAT-1) protein plays a major catalytic role in adult human liver, adrenal gland, macrophages, and kidney, but not in intestines. J Lipid Res 39:1722-7 (1998) PMID:9717734
- Yang H et al. Functional expression of a cDNA to human acyl-coenzyme A:cholesterol acyltransferase in yeast. Species-dependent substrate specificity and inhibitor sensitivity. J Biol Chem 272:3980-5 (1997) PMID:9020103
- Chang CC et al. Recombinant acyl-CoA:cholesterol acyltransferase-1 (ACAT-1) purified to essential homogeneity utilizes cholesterol in mixed micelles or in vesicles in a highly cooperative manner. J Biol Chem 273:35132-41 (1998) PMID:9857049
- Das A et al. Identification of putative active site residues of ACAT enzymes. J Lipid Res 49:1770-81 (2008) PMID:18480028
